Automatic matches of the figure's words to Homo sapiens gene names (unchecked): BCAT2, KLF15, RHEB, TSC2, MTOR

Caption: (A) DEX binds GR which is then phsopho-activated. Active GR induces the transcription of REDD1 and BCAT2 (indirectly) which marginally inhibits mTOR pathway activity. (B) Selinexor increases expression of GR and BCAT2. BCAT2 degrades branch chain amino acids (BCAA) resulting in mTOR inhibition. GR is not activated. (C) The SEL-DEX combination synergistically inhibits mTOR activity.
Paper: Selinexor synergizes with dexamethasone to repress mTORC1 signaling and induce multiple myeloma cell death. Christian Argueta, et al. Oncotarget. 2018 May 22;9(39):25529-25544. PMC5986633, F7
Pathway figure: Selinexor synergizes with dexamethasone to repress mTORC1 signaling and induce multiple myeloma cell death
